decanoic acid
Macaca fascicularis, Comparative Toxicogenomics Database, MeSH C031071

Interactions in context:
- UGT2B7 protein results in increased glucuronidation of decanoic acid (PMID 16051554)
